Enzymatic Metabolism of Flavonoids by Gut Microbiota and Its Impact on Gastrointestinal Cancer
Enzymatic Metabolism of Flavonoids by Gut Microbiota and Its Impact on Gastrointestinal Cancer. Raghad Khalid AL-Ishaq, et al. Cancers (Basel). 2021 Aug;13(16):3934. PMC8394324, F7

Schematic illustration of the impact of flavonoids on ERK pathway. Red arrows represent the effects of GI cancer on the pathway, while the green arrows illustrate the impact of flavonoids on the pathway. Created with BioRender.com (accessed on 3 August 2021).
